Organism: Bacillus anthracis (strain A0248)

Sub-pathway: N-formimidoyl-L-glutamate from L-histidine
Step 1 of 3: Histidine ammonia-lyase, gene hutH (BAA_3739), UniProt C3P4M2, EC 4.3.1.3
  L-histidine = trans-urocanate + NH4(+) [RHEA:21232]
  Location: Cytoplasm
  Evidence for the pathway: by sequence model
Step 2 of 3: Urocanate hydratase, gene hutU (BAA_3738), UniProt C3P4M1, EC 4.2.1.49
  4-imidazolone-5-propanoate = trans-urocanate + H2O [RHEA:13101]
  Cofactors: NAD(+)
  Location: Cytoplasm
  Function: Catalyzes the conversion of urocanate to 4-imidazolone-5-propionate.
  Evidence for the pathway: by sequence model
Step 3 of 3: Imidazolonepropionase, gene hutI (BAA_3737), UniProt C3P4M0, EC 3.5.2.7
  4-imidazolone-5-propanoate + H2O = N-formimidoyl-L-glutamate [RHEA:23660]
  Cofactors: Zn(2+), Fe(3+)
  Location: Cytoplasm
  Evidence for the pathway: by sequence model

Pathway: L-histidine degradation into L-glutamate (amino-acid degradation) in Bacillus anthracis (strain A0248).
